Organism: Homo sapiens

Regulation collected from pathway and interaction resources:
1. GTF2B (Transcription initiation factor IIB) activates [this gene product] [HPRD, SIGNOR; PMID 9722567]
2. hsa-miR-182* targets the mRNA of [this gene product] [miRTarBase; PMID 31933939]
3. hsa-miR-182-5p targets the mRNA of [this gene product] [miRTarBase; PMID 23383207]
4. hsa-miR-519a-3p targets the mRNA of [this gene product] [miRTarBase; PMID 26693396]
5. Binding partners, no direction known: ABL1 [DOMINO, SPIKE; PMID 17474147]; FYN [DOMINO, SPIKE; PMID 17474147]

Intercellular roles and location: intracellular

Target: FOXF2
Identifier: Q12947
Protein name: Forkhead box protein F2